MNXR187265: 3-hydroxy-5-methoxybiphenyl monooxygenase

Reaction: 3-hydroxy-5-methoxybiphenyl + Reduced flavin + O2 = noraucuparin + Flavin + H2O
Not balanced or not checked.
Compounds:
- 3-hydroxy-5-methoxybiphenyl (MNXM101836; chebi:70633), C13H12O2, charge 0, SMILES COC1=CC(C2=CC=CC=C2)=CC(O)=C1
- Reduced flavin (MNXM728242; seedM:cpd21035), C12H11N4O2*, charge 0, SMILES [*]N1C2=CC(C)=C(C)C=C2NC2C(=O)NC(=O)N=C21
- O2 (MNXM735438; chebi:15379), O2, charge 0, SMILES O=O
- noraucuparin (MNXM165022; metacycM:CPD-18575), C13H12O3, charge 0, SMILES COC1=C(O)C(O)=CC(C2=CC=CC=C2)=C1
- Flavin (MNXM729101; seedM:cpd11630), C12H9N4O2*, charge 0, SMILES [*]N1C2=CC(C)=C(C)C=C2N=C2C(=O)NC(=O)N=C21
- H2O (WATER; mnx:WATER), H2O, charge 0, SMILES [H]O[H]

The same reaction in each source database:
- ModelSEED rxn47097 (3-hydroxy-5-methoxybiphenyl monooxygenase): O2 + Reduced flavin + 3-hydroxy-5-methoxybiphenyl = H2O + H+ + Flavin + noraucuparin
